PHO13 (SGD:S000002395)
GO-CAM causal activity model. Organism: Saccharomyces cerevisiae S288C.

Annotated activities:
- PHO13 has alkaline phosphatase activity [direct assay: PMID 9561742]
- PHO13 acts in carbohydrate metabolic process [direct assay: PMID 27294321]
- PHO13 has phosphatase activity; input 4-phospho-D-erythronic acid [direct assay: PMID 27294321]
- PHO13 has phosphoglycolate phosphatase activity [direct assay: PMID 27294321]
- PHO13 has phosphoprotein phosphatase activity [direct assay: PMID 9561742]
Other statements:
- PHO13 (located in cytoplasm) [high throughput direct assay: PMID 14562095]
- PHO13 (located in nucleus) [high throughput direct assay: PMID 14562095]